1,4-dihydroxy-2-naphthoate biosynthesis in Escherichia coli O17:K52:H18 (strain UMN026 / ExPEC)

Class: Quinol/quinone metabolism

Sub-pathway: 1,4-dihydroxy-2-naphthoate from chorismate
Step 2 of 7: 2-succinyl-5-enolpyruvyl-6-hydroxy-3-cyclohexene-1-carboxylate synthase, gene menD (ECUMN_2607), UniProt B7N5N0, EC 2.2.1.9
  isochorismate + 2-oxoglutarate + H(+) = 5-enolpyruvoyl-6-hydroxy-2-succinyl-cyclohex-3-ene-1-carboxylate + CO2 [RHEA:25593]
  Cofactors: Mg(2+), Mn(2+), thiamine diphosphate
  Function: Catalyzes the thiamine diphosphate-dependent decarboxylation of 2-oxoglutarate and the subsequent addition of the resulting succinic semialdehyde-thiamine pyrophosphate anion to isochorismate to yield 2-succinyl-5-enolpyruvyl-6-hydroxy-3-cyclohexene-1-carboxylate (SEPHCHC).
  Evidence for the pathway: by sequence model
Step 3 of 7: 2-succinyl-6-hydroxy-2,4-cyclohexadiene-1-carboxylate synthase, gene menH (ECUMN_2606), UniProt B7N5M9, EC 4.2.99.20
  5-enolpyruvoyl-6-hydroxy-2-succinyl-cyclohex-3-ene-1-carboxylate = (1R,6R)-6-hydroxy-2-succinyl-cyclohexa-2,4-diene-1-carboxylate + pyruvate [RHEA:25597]
  Function: Catalyzes a proton abstraction reaction that results in 2,5-elimination of pyruvate from 2-succinyl-5-enolpyruvyl-6-hydroxy-3-cyclohexene-1-carboxylate (SEPHCHC) and the formation of 2-succinyl-6-hydroxy-2,4-cyclohexadiene-1-carboxylate (SHCHC).
  Evidence for the pathway: by sequence model
Step 4 of 7: o-succinylbenzoate synthase, gene menC (ECUMN_2604), UniProt B7N5M7, EC 4.2.1.113
  (1R,6R)-6-hydroxy-2-succinyl-cyclohexa-2,4-diene-1-carboxylate = 2-succinylbenzoate + H2O [RHEA:10196]
  Cofactors: a divalent metal cation
  Evidence for the pathway: by sequence model
